PIP5K1A (Homo sapiens): relations recorded in NCI Pathway Interaction Database
Pathway Commons derived these pairs by rule from the database's reactions. Any PMIDs belong to those reactions, and may not test the pair.

PIP5K1A catalyses a step that precedes the step catalysed by BCL6 [PMID 1319997, 2558572, 3144974, 8474027, 15143197, 16452634 and 1 more]; BCR [PMID 1319997, 1374684, 1381348, 2466336, 2558572, 2833705 and 135 more]; BLK [PMID 1708307, 8125934, 8316840, 8632828, 8903320, 9115251 and 15 more]; BLNK [PMID 1319997, 1374290, 1376928, 1599430, 1705565, 1708307 and 45 more]; CBL [PMID 1374684, 1381348, 1708307, 2466336, 2833705, 7543144 and 149 more]; CD79A [PMID 1319997, 1374290, 1376928, 1599430, 1705565, 2011584 and 24 more]; CD79B [PMID 1319997, 1374290, 1376928, 1599430, 1705565, 2011584 and 24 more]; EDN1 [PMID 1319997, 2558572, 3144974, 8474027, 15143197, 16452634 and 1 more]; EDNRA [PMID 1319997, 2558572, 3144974, 8474027, 15143197, 16452634 and 1 more]; EDNRB [PMID 1319997, 2558572, 3144974, 8474027, 15143197, 16452634 and 1 more]; EFNA1 [PMID 1652056, 7982920, 8052307, 8632828, 9029085, 9307042 and 25 more]; EGFR [PMID 1374684, 1381348, 2466336, 2833705, 7543144, 7624799 and 131 more]; EPHA2 [PMID 1652056, 7982920, 8052307, 8632828, 9029085, 9307042 and 25 more]; ESR1 [PMID 1374684, 1381348, 1652056, 2466336, 2833705, 7543144 and 158 more]; FGR [PMID 1708307, 8125934, 8316840, 8632828, 8903320, 9115251 and 15 more]; FYN [PMID 1374684, 1381348, 1708307, 2466336, 2833705, 7543144 and 149 more]; GAB1 [PMID 1374684, 1381348, 1652056, 2466336, 2833705, 7543144 and 159 more]; GAB2 [PMID 1374684, 1381348, 1652056, 2466336, 2833705, 7543144 and 158 more]; GNA11 [PMID 1319997, 1333955, 1644792, 2550068, 2558572, 2841328 and 37 more]; GNA14 [PMID 1319997, 1333955, 1644792, 2550068, 2558572, 2841328 and 37 more]; GNA15 [PMID 1319997, 1333955, 1644792, 2550068, 2558572, 2841328 and 37 more]; GNAQ [PMID 1319997, 1333955, 1644792, 2550068, 2558572, 2841328 and 37 more]; GNB1 [PMID 1333955, 1374290, 1374684, 1376928, 1381348, 1599430 and 184 more]; GNG2 [PMID 1374290, 1374684, 1376928, 1381348, 1599430, 1652056 and 167 more]; GRAP2 [PMID 1374684, 1381348, 1652056, 1708307, 2466336, 2833705 and 182 more].
PIP5K1A catalyses a step that precedes the step catalysed by HCK [PMID 1374684, 1381348, 1708307, 2466336, 2833705, 7543144 and 149 more]; IL2 [PMID 1652056, 7982920, 8052307, 8632828, 9029085, 9307042 and 25 more]; IL2RA [PMID 1652056, 7982920, 8052307, 8632828, 9029085, 9307042 and 25 more]; IL2RB [PMID 1652056, 7982920, 8052307, 8632828, 9029085, 9307042 and 25 more]; IL2RG [PMID 1652056, 7982920, 8052307, 8632828, 9029085, 9307042 and 25 more]; INPP5D [PMID 1319997, 1374684, 1381348, 2466336, 2558572, 2833705 and 135 more]; ITK [PMID 1708307, 7612269, 8034732, 8125934, 8316840, 8632828 and 34 more]; JAK1 [PMID 1652056, 7982920, 8052307, 8632828, 9029085, 9307042 and 25 more]; JAK3 [PMID 1652056, 7982920, 8052307, 8632828, 9029085, 9307042 and 25 more]; KIRREL1 [PMID 1708307, 8125934, 8316840, 8632828, 8903320, 9115251 and 15 more]; KRAS [PMID 1652056, 7982920, 8052307, 8632828, 9029085, 9307042 and 25 more]; LCK [PMID 1374684, 1381348, 1652056, 1708307, 2466336, 2833705 and 177 more]; LYN [PMID 1319997, 1374684, 1381348, 1708307, 2466336, 2558572 and 161 more]; NHERF1 [PMID 1652056, 7982920, 8052307, 8632828, 9029085, 9307042 and 25 more]; NHERF2 [PMID 1652056, 7982920, 8052307, 8632828, 9029085, 9307042 and 25 more]; NPHS1 [PMID 1708307, 8125934, 8316840, 8632828, 8903320, 9115251 and 15 more]; NPHS2 [PMID 1708307, 8125934, 8316840, 8632828, 8903320, 9115251 and 15 more]; NRAS [PMID 1652056, 7982920, 8052307, 8632828, 9029085, 9307042 and 25 more]; PDGFB [PMID 1374684, 1381348, 1652056, 1708307, 2466336, 2833705 and 177 more]; PDGFRB [PMID 1374684, 1381348, 1652056, 1708307, 2466336, 2833705 and 177 more]; PELP1 [PMID 1652056, 7982920, 8052307, 8632828, 9029085, 9307042 and 25 more]; PIK3C2B [PMID 8632828, 9043658, 9211928, 9660759, 10231032, 10358929 and 3 more]; PIK3CB [PMID 164238, 1374684, 1381348, 1652056, 2170402, 2174051 and 172 more]; PIK3CG [PMID 164238, 1374684, 1381348, 1652056, 2170402, 2174051 and 172 more]; PIK3R6 [PMID 1374684, 1381348, 1652056, 2170402, 2466336, 2833705 and 159 more].
PIP5K1A catalyses a step that precedes the step catalysed by PLCB1 [PMID 1319997, 1328213, 1333955, 1374290, 1376928, 1599430 and 76 more]; PLCB2 [PMID 1319997, 1328213, 1333955, 1374290, 1376928, 1599430 and 76 more]; PLCB3 [PMID 164238, 1319997, 1328213, 1333955, 1374290, 1376928 and 96 more]; PLCG2 [PMID 164238, 1319997, 1333955, 1374290, 1374684, 1376928 and 207 more]; PTPN11 [PMID 1374684, 1381348, 1652056, 2466336, 2833705, 7543144 and 158 more]; SHC1 [PMID 1374684, 1381348, 1652056, 2466336, 2833705, 7543144 and 163 more]; SNCA; SOS1 [PMID 1374290, 1374684, 1376928, 1381348, 1599430, 1652056 and 172 more]; SRC [PMID 1374684, 1381348, 1652056, 1708307, 2466336, 2833705 and 177 more]; VAV1 [PMID 1372019, 1374290, 1374684, 1376928, 1381348, 1599430 and 196 more]; YES1 [PMID 1374684, 1381348, 1708307, 2466336, 2833705, 7543144 and 149 more]; ZAP70 [PMID 1708307, 8125934, 8316840, 8632828, 8903320, 9115251 and 15 more].